Organism: Streptococcus pyogenes serotype M5 (strain Manfredo)

Sub-pathway: CTP from cytidine
Step 1 of 3: Uridine kinase, gene udk (SpyM50744), UniProt A2RDZ9, EC 2.7.1.48
  uridine + ATP = UMP + ADP + H(+) [RHEA:16825]
  cytidine + ATP = CMP + ADP + H(+) [RHEA:24674]
  Location: Cytoplasm
  Evidence for the pathway: by sequence model

Pathway: CTP biosynthesis via salvage pathway (pyrimidine metabolism) in Streptococcus pyogenes serotype M5 (strain Manfredo).
